Pathway: dUMP biosynthesis
Organism: Rickettsia massiliae (strain Mtu5)

Class: Pyrimidine metabolism

Sub-pathway: dUMP from dCTP (dUTP route)
Step 2 of 2: Deoxyuridine 5'-triphosphate nucleotidohydrolase, gene dut (RMA_0563), UniProt A8F1H0, EC 3.6.1.23
  dUTP + H2O = dUMP + diphosphate + H(+) [RHEA:10248]
  Cofactors: Mg(2+)
  Evidence for the pathway: by sequence model
